Pathway figure: MANF-mediated anti-apoptotic effects via Akt/MDM2/p53 pathway
Paper: Mesencephalic Astrocyte-Derived Neurotrophic Factor (MANF) Protects Against Neuronal Apoptosis via Activation of Akt/MDM2/p53 Signaling Pathway in a Rat Model of Intracerebral Hemorrhage. Weilin Xu, et al. Front Mol Neurosci. 2018;11:176. PMC5987019, FIGURE 10
Candidate Homo sapiens genes, from OCR of the figure and alias matching: AKT2, AKT1, BCL2, TP53, AKT3, MDM2, BAX

Caption: The potential molecular mechanisms of MANF-mediated anti-apoptotic effects via Akt/MDM2/p53 pathway.
